Reaction: hydrogenselenide (MNXM1368697) + O-acetyl-L-serine (MNXM418) = acetate (MNXM26) + S-sulfo-L-cysteine (MNXM732924)
Not balanced or not checked.
Compounds:
- hydrogenselenide (MNXM1368697; chebi:29317), HSe, charge -1, SMILES [H][Se-]
- O-acetyl-L-serine (MNXM418; chebi:58340), C5H9NO4, charge 0, SMILES CC(=O)OC[C@H]([NH3+])C(=O)[O-]
- acetate (MNXM26; chebi:30089), C2H3O2, charge -1, SMILES CC(=O)[O-]
- S-sulfo-L-cysteine (MNXM732924; chebi:62225), C3H6NO5S2, charge -1, SMILES [NH3+][C@@H](CSS(=O)(=O)[O-])C(=O)[O-]

The same reaction in each source database:
- ModelSEED: O-Acetyl-L-serine + Selenide = Acetate + H+ + L-Selenocysteine

Names: cysteine synthase (Selenide); AHSERL3
EC numbers: 4.2.99.8 (Transferred entry: 2.5.1.47)
Source identifiers: ModelSEED rxn09886
MetaNetX MNXR152863
